Regulator: LEO1
Species: Saccharomyces cerevisiae S288C
Database: Saccharomyces Genome Database
Regulator gene: YOR123C, Paf1-complex subunit LEO1

Activated targets (6):
- PHO5 (YBR093C), acid phosphatase PHO5
- SIT1 (YEL065W), siderophore transporter
- PHO81 (YGR233C), Pho81p
- VPS36 (YLR417W), ESCRT-II subunit protein VPS36
- PHO84 (YML123C), phosphate transporter PHO84
- FIT3 (YOR383C), Fit3p

Repressed targets (1):
- ATG32 (YIL146C), mitophagy protein ATG32
